3-dehydroquinate biosynthesis I

Source: MetaCyc pathway diagram

Processes:
1. phosphoenolpyruvate + H2O + D-erythrose 4-phosphate <=> phosphate + 3-deoxy-D-arabino-heptulosonate 7-phosphate
   catalysed by: AroH (needs or is activated by Fe2+) (inhibited by trp); AroF (inhibited by 3-deoxy-D-arabino-heptulosonate 7-phosphate, tyr, phosphate); AroA (needs or is activated by Cd2+, Co2+) (inhibited by prephenate, Cu2+, chorismate, p-hydroxymercuribenzoate, 3-bromopyruvate); AroG (needs or is activated by Fe2+) (inhibited by phe, ala, 3-methylphosphoenolpyruvate, β-2-thienyl-D,L-Alanine, 2-phospho-D-glycerate, 3-propylphosphoenolpyruvate, 2,3-diphospho-D-glycerate, L-dihydrophenylalanine)
2. 3-deoxy-D-arabino-heptulosonate 7-phosphate => 3-dehydroquinate + phosphate
   catalysed by: AroB (needs or is activated by Mn2+, NAD+) (inhibited by Cu2+, NADH, Cd2+); pentafunctional AROM polypeptide; AroB (needs or is activated by Co2+, NAD+, Zn2+) (inhibited by β-(2,6-anhydro-3-deoxy-D-arabino-heptulopyranosid)onate 7-phosphate, 3-deoxy-D-arabino-heptulosonate 7-phosphate, α-(2,6-anhydro-3-deoxy-D-arabino-heptulopyranosid)onate 7-phosphonate, NAD+, DAHP-o-methyl glycoside, a oxygen substituted quinate, α-(2,6-anhydro-3-deoxy-D-arabino-heptulopyranosid)onate 7-phosphate)

Identifier: PWY-6164
